4-nitrophenol
Mus musculus, Comparative Toxicogenomics Database, MeSH C024836

4-nitrophenol results in decreased expression of mRNA:
- Aldh1a2, Anapc1, Anapc5, Atr, Bcl2, Birc3, Cacna1c, Ca9, Casp3, Ccnd1, Ccne1, Ccne2, Ccnh, Cdc14b, Cdc26, Cdc6, Cdk1, Cdk6, Cflar, Chek1, Clca3a1, Csnk1e, Diablo, E2f2, E2f4, Egr2, Egr3, Ern1, Fadd, Fbxo32, Fos, Gabarap, Gabarapl2, Gsk3b, Gstcd, Gstk1, Gxylt2, H1f9, Hif3a, Hmga2, Htr1b, Igf1, Igfbp5, Ikbkg, Ins1, Irs1, Itga10, Klf2, Kras, Lmnb1, Lmnb2, Map3k14, Map3k5, Mapk11, Mapk13, Mat2a, Mcm3, Mcm4, Mlc1, Nanos1, Ncam1, Nfkbia, Nlk, Or2t48, Orc1, Orc2, Orc4, Pidd1, Plac1, Plk3, Ppm1d, Prkaa1, Prkg2, Prokr1, Prss2, Pten, Ptpn7, Rbl1, Ripk1, Rnf112, Serpinb7, Sfn, Siah1b, Sirt1, Skp2, Slc39a4, Slpi, Smad2, Sod2, Sos1, Srsf1, Stag1, Stc1, Tenm4, Tfdp1, Tfrc, Tgfbr1, Tgfbr2, Tma16, Tmt1b, Tnf, Tnfsf18, Tnmd, Traf1, Trib2, Triobp, Tuba4a, Usp7, Vmn1r45, Ywhag (PMID 34673133)

4-nitrophenol results in increased expression of mRNA:
- Adgrb1, Akr1b7, Anapc7, Apaf1, Apol7d, Araf, Avil, Bcl2l11, Casp2, Casp9, Ccng2, Cd82, Cdk14, Cdkn1a, Cdrt4, Cfap43, Ctsl, Cyp11b1, Ddb2, Ddit3, Dlgap1, Egfr, Ei24, Endog, Fas, Foxo3, Foxo4, G6pc1, Gadd45b, Gimap8, Glis3, Gsto2, Hdac11, Ifih1, Insr, Irgm1, Itpr2, Kif13b, Lgr6, Mapk14, Slc68a2, Mmp12, Nqo1, Ntrk1, Odf2, Or5ac16, Orc3, Pik3cd, Pik3r1, Pink1, Prkdc, Ptpn13, S1pr1, Scn1a, Selenbp1, Septin8, Serpinb8, Serpine1, Sgk3, Smc1b, Smim38, Sphk1, Stat3, Steap3, Tent5c, Tgfb2, Tgfb3, Tlcd5, Tnfrsf10b, Tram2, Trp53inp1, Vezt, Ypel3 (PMID 34673133)
- Hmox1, Xbp1 (PMID 23997041)
- Srxn1 (PMID 22003191)

4-nitrophenol affects the expression of mRNA:
- Il6, Parp16 (PMID 34673133)

4-nitrophenol results in increased expression of protein:
- Bax (PMID 23997041)

4-nitrophenol results in decreased expression of protein:
- Bcl2l1 (PMID 23997041)

4-nitrophenol results in increased activity of protein:
- Casp3 (PMID 23997041)

Interactions in context:
- ABCC1 protein affects the glucuronidation of 4-nitrophenol (PMID 14742140)
- Quercetin inhibits the reaction [4-nitrophenol results in increased expression of BAX protein] (PMID 23997041)
- Quercetin inhibits the reaction [4-nitrophenol results in decreased expression of BCL2L1 protein] (PMID 23997041)
- Quercetin inhibits the reaction [4-nitrophenol results in increased activity of CASP3 protein] (PMID 23997041)
- CYP2E1 protein results in increased hydroxylation of 4-nitrophenol (PMID 10094576, 15742976)
- Quercetin inhibits the reaction [4-nitrophenol results in increased expression of HMOX1 mRNA] (PMID 23997041)
- [NR1I3 protein affects the metabolism of Parathion] which affects the chemical synthesis of 4-nitrophenol (PMID 20573718)
- SULT1A1 protein results in increased sulfation of 4-nitrophenol (PMID 11181495)
- SULT4A1 protein results in increased metabolism of 4-nitrophenol (PMID 12039030)
- UGT1A6A protein results in increased glucuronidation of 4-nitrophenol (PMID 8068691)
- Quercetin inhibits the reaction [4-nitrophenol results in increased expression of XBP1 mRNA] (PMID 23997041)

Effects on cell and tissue processes:
- [4-nitrophenol results in increased apoptotic process] which results in increased apoptotic body, in Sertoli Cells, Cell Line, Transformed (PMID 34673133)
- 4-nitrophenol results in increased apoptotic chromosome condensation, in Sertoli Cells, Cell Line, Transformed (PMID 34673133)
- 4-nitrophenol results in increased apoptotic process, in Leydig Cells, Cell Line, Transformed (PMID 34673133)
- 4-nitrophenol results in increased apoptotic process, in Sertoli Cells, Cell Line, Transformed (PMID 34673133)
- 4-nitrophenol results in decreased cell population proliferation, in Leydig Cells, Cell Line, Transformed (PMID 34673133)
- 4-nitrophenol results in decreased cell population proliferation, in Sertoli Cells, Cell Line, Transformed (PMID 34673133)
- 4-nitrophenol results in decreased cellular metabolic process, in Leydig Cells, Cell Line, Transformed (PMID 34673133)
- 4-nitrophenol results in decreased cellular metabolic process, in Sertoli Cells, Cell Line, Transformed (PMID 34673133)
- [4-nitrophenol affects mitotic cell cycle process] which results in increased G0 to G1 transition, in Sertoli Cells, Cell Line, Transformed (PMID 34673133)
- [4-nitrophenol results in increased mitotic cell cycle process] which results in increased G0 to G1 transition, in Leydig Cells, Cell Line, Transformed (PMID 34673133)
- [4-nitrophenol affects mitotic cell cycle process] which results in decreased G2/M transition of mitotic cell cycle, in Sertoli Cells, Cell Line, Transformed (PMID 34673133)
- 4-nitrophenol results in increased lipid droplet formation, in Sertoli Cells, Cell Line, Transformed (PMID 34673133)
- 4-nitrophenol results in increased lipid oxidation, in Testis (PMID 23997041)
- [4-nitrophenol results in increased lipid oxidation] which results in increased abundance of Malondialdehyde, in Testis (PMID 23997041)
- Quercetin inhibits the reaction [4-nitrophenol results in increased lipid oxidation], in Testis (PMID 23997041)
- Quercetin inhibits the reaction [[4-nitrophenol results in increased lipid oxidation] which results in increased abundance of Malondialdehyde], in Testis (PMID 23997041)
- 4-nitrophenol results in decreased mitochondrion organization, in Sertoli Cells, Cell Line, Transformed (PMID 34673133)
- 4-nitrophenol affects mitotic cell cycle process, in Sertoli Cells, Cell Line, Transformed (PMID 34673133)
- [4-nitrophenol affects mitotic cell cycle process] which results in decreased mitotic S phase, in Sertoli Cells, Cell Line, Transformed (PMID 34673133)
- 4-nitrophenol results in increased mitotic cell cycle process, in Leydig Cells, Cell Line, Transformed (PMID 34673133)
- [4-nitrophenol results in increased mitotic cell cycle process] which results in decreased mitotic S phase, in Leydig Cells, Cell Line, Transformed (PMID 34673133)
- 4-nitrophenol results in increased NADPH oxidation, in Microsomes, Liver (PMID 22499231)
- [4-nitrophenol results in increased NADPH oxidation] which results in increased hydroxylation of aniline, in Microsomes, Liver (PMID 22499231)
- [Diethylnitrosamine results in decreased oxidoreductase activity, acting on paired donors, with incorporation or reduction of molecular oxygen, reduced flavin or flavoprotein as one donor, and incorporation of one atom of oxygen] which results in decreased oxidation of 4-nitrophenol, in Liver (PMID 32805337)
- 4-nitrophenol results in increased positive regulation of apoptotic process, in Testis, Germ Cells (PMID 23997041)
- Quercetin inhibits the reaction [4-nitrophenol results in increased positive regulation of apoptotic process], in Testis, Germ Cells (PMID 23997041)
- 4-nitrophenol results in decreased positive regulation of glutathione peroxidase activity, in Testis (PMID 23997041)
- Quercetin inhibits the reaction [4-nitrophenol results in decreased positive regulation of glutathione peroxidase activity], in Testis (PMID 23997041)
- 4-nitrophenol results in increased positive regulation of reactive oxygen species biosynthetic process, in Testis (PMID 23997041)
- [4-nitrophenol results in increased positive regulation of reactive oxygen species biosynthetic process] which results in increased abundance of Hydroxyl Radical, in Testis (PMID 23997041)
- Quercetin inhibits the reaction [4-nitrophenol results in increased positive regulation of reactive oxygen species biosynthetic process], in Testis (PMID 23997041)
- Quercetin inhibits the reaction [[4-nitrophenol results in increased positive regulation of reactive oxygen species biosynthetic process] which results in increased abundance of Hydroxyl Radical], in Testis (PMID 23997041)
- 4-nitrophenol results in decreased positive regulation of superoxide dismutase activity, in Testis (PMID 23997041)
- Quercetin inhibits the reaction [4-nitrophenol results in decreased positive regulation of superoxide dismutase activity], in Testis (PMID 23997041)
